3-dehydro-2,22-dideoxyecdysone 22-hydroxylase
Rhea reaction RHEA:83299

Enzyme classification: EC 1.14.15.44, 3-dehydro-2,22-dideoxyecdysone 22-hydroxylase
Equation: 3-dehydro-2,22,25-deoxyecdysone + 2 reduced [adrenodoxin] + O2 + 2 H(+) = 2,25-dideoxy-3-dehydroecdysone + 2 oxidized [adrenodoxin] + H2O
Left side:
- 3-dehydro-2,22,25-deoxyecdysone [14alpha-Hydroxy-5beta-cholest-7-ene-3,6-dione]: CHEBI:80541; formula C27H42O3, charge 0; SMILES CC(C)CCC[C@@H](C)[C@H]1CC[C@@]2(O)C3=CC(=O)[C@@H]4CC(=O)CC[C@]4(C)[C@H]3CC[C@]12C
- O2 [dioxygen]: CHEBI:15379; formula O2, charge 0; SMILES O=O
- 2 x reduced [adrenodoxin]: GENERIC:9998; reactive part [2Fe-2S](1+) (CHEBI:33738)
- 2 x H(+) [hydron]: CHEBI:15378; formula H, charge 1; SMILES [H+]
Right side:
- 2,25-dideoxy-3-dehydroecdysone: CHEBI:232945; formula C27H42O4, charge 0; SMILES CC(C)CC[C@@H](O)[C@@H](C)[C@H]1CC[C@@]2(O)C3=CC(=O)[C@@H]4CC(=O)CC[C@]4(C)[C@H]3CC[C@]12C
- H2O [water]: CHEBI:15377; formula H2O, charge 0; SMILES O
- 2 x oxidized [adrenodoxin]: GENERIC:9999; reactive part [2Fe-2S](2+) (CHEBI:33737)
Reaction SMILES (left to right): [H]C1C(=O)CC[C@]2(C)[C@@]3([H])CC[C@]4(C)[C@@H]([C@H](C)CCCC(C)C)CC[C@@]4(O)/C3=C/C(=O)[C@]12[H].S1[Fe]S[Fe+]1.S1[Fe]S[Fe+]1.O=O.[H+].[H+]>>[H][C@@]12CC(=O)CC[C@]1(C)[C@@]1([H])CC[C@@]3(C)[C@@](O)(CC[C@]3([H])[C@H](C)[C@H](O)CCC(C)C)C1=CC2=O.S1[Fe+]S[Fe+]1.S1[Fe+]S[Fe+]1.[H]O[H]
Status: approved, chemically balanced.
Gene Ontology function: GO:0042767 ecdysteroid 22-hydroxylase activity
Cross-references: MetaCyc RXN-24931

Literature: PMID:12177427, PMID:17628274, PMID:20837145, PMID:16503480
